Reactions and enzymes of one metabolic pathway
1. S-adenosyl-L-methionine + anthranilate = S-adenosyl-L-homocysteine + N-methylanthranilate
   enzyme: anthranilate N-methyltransferase (EC 2.1.1.111)
   note: natural substrates
   ids: KEGG R00984; MetaCyc ANTHRANILATE-N-METHYLTRANSFERASE-RXN; BRENDA BR43871
2. UDP-alpha-D-glucose + N-methylanthranilate = N-methylanthraniloyl-beta-D-glucopyranose + UDP
   enzyme:  (EC 2.4.1)
   note: natural substrates
   ids: MetaCyc RXN-15371
Gene names in square brackets are Swiss-Prot proteins with that EC number.

Pathway: N-methylanthraniloyl-beta-D-glucopyranose biosynthesis (MetaCyc pathway; reactions matched in BKMS-react)